PIK1 (SGD:S000005211)
Organism: Saccharomyces cerevisiae S288C
Type: Gene Ontology causal activity model

Annotated activities:
- PIK1 has 1-phosphatidylinositol 4-kinase activity [PMID 8248783]
- PIK1 acts in microlipophagy (happens during single-celled organism vegetative growth phase) [PMID 32726584]
- PIK1 acts in positive regulation of autophagosome assembly [PMID 31125705]
- PIK1 acts in microlipophagy (part of cellular response to nitrogen starvation) [PMID 32726584]
- PIK1 acts in phosphatidylinositol phosphate biosynthetic process [PMID 8248783]
Other statements:
- PIK1 (located in nucleus) [PMID 8194527]
- PIK1 (located in trans-Golgi network) [PMID 10587649]